# Zur - Xanthomonadales

Organism: Xanthomonadales
Source: RegPrecise 3
Regulator type: Transcription factor
Regulation mode: repressor
Genomes: Xylella fastidiosa 9a5c (4 genes); Xanthomonas campestris pv. campestris str. ATCC 33913 (5 genes); Stenotrophomonas maltophilia K279a (3 genes); Xanthomonas axonopodis pv. citri str. 306 (5 genes)
Most common sites: GACGTGGAATAATATAACATCTT, AGAATGATATAAAGTATCAAATT, TGAATGATATAATATTACCTTAC, GTTATGTTATTTTATAACATATT, GAGTTGTTATACAGTAACATTTC, ATTACGTTATAATATATCGATAC

Regulated gene orthologs, most conserved first:
- yciC (Putative zinc chaperone, COG0523 family): 4 of 4 genomes (XF1830, XCC0257, Smlt0520, XAC0276)
- omr1 (predicted zinc-related TonB-dependent outer membrane transporter): 4 of 4 genomes (XF0384, XCC2658, Smlt1446, XAC2829)
- folE2 (GTP cyclohydrolase I (EC 3.5.4.16) type 2): 3 of 4 genomes (XF2096, XCC1764, XAC1781)
- omr2 (predicted zinc-related TonB-dependent outer membrane transporter): 3 of 4 genomes (XCC2046, Smlt0157, XAC0690)
- amiC (N-acetylmuramoyl-L-alanine amidase (EC 3.5.1.28)): 2 of 4 genomes (XCC1763, XAC1780)
- can (Carbonic anhydrase, gamma class (EC 4.2.1.1)): 1 of 4 genomes (XF2095)

Biological process: Zinc homeostasis
Effector: Zinc ion, (Zn2+)
Regulator family: FUR
